Organism: Salmonella paratyphi C (strain RKS4594)

Member: Phospho-N-acetylmuramoyl-pentapeptide-transferase, gene mraY (SPC_0134), UniProt C0Q5I3, EC 2.7.8.13
  UDP-N-acetyl-alpha-D-muramoyl-L-alanyl-gamma-D-glutamyl-meso-2,6-diaminopimeloyl-D-alanyl-D-alanine + di-trans,octa-cis-undecaprenyl phosphate = di-trans,octa-cis-undecaprenyl diphospho-N-acetyl-alpha-D-muramoyl-L-alanyl-D-glutamyl-meso-2,6-diaminopimeloyl-D-alanyl-D-alanine + UMP [RHEA:28386]
  Cofactors: Mg(2+)
  Location: Cell inner membrane; Multi-pass membrane protein
  Evidence for the pathway: by sequence model
Member: Biosynthetic peptidoglycan transglycosylase, gene mtgA (SPC_3396), UniProt C0PZM1, EC 2.4.99.28
  [GlcNAc-(1->4)-Mur2Ac(oyl-L-Ala-gamma-D-Glu-L-Lys-D-Ala-D-Ala)](n)-di-trans,octa-cis-undecaprenyl diphosphate + beta-D-GlcNAc-(1->4)-Mur2Ac(oyl-L-Ala-gamma-D-Glu-L-Lys-D-Ala-D-Ala)-di-trans,octa-cis-undecaprenyl diphosphate = [GlcNAc-(1->4)-Mur2Ac(oyl-L-Ala-gamma-D-Glu-L-Lys-D-Ala-D-Ala)](n+1)-di-trans,octa-cis-undecaprenyl diphosphate + di-trans,octa-cis-undecaprenyl diphosphate + H(+) [RHEA:23708]
  Location: Cell inner membrane; Single-pass membrane protein
  Evidence for the pathway: by sequence model
Member: UDP-N-acetylglucosamine 1-carboxyvinyltransferase, gene murA (SPC_3377), UniProt C0PZK2, EC 2.5.1.7
  phosphoenolpyruvate + UDP-N-acetyl-alpha-D-glucosamine = UDP-N-acetyl-3-O-(1-carboxyvinyl)-alpha-D-glucosamine + phosphate [RHEA:18681]
  Location: Cytoplasm
  Evidence for the pathway: by sequence model
Member: UDP-N-acetylmuramate--L-alanine ligase, gene murC (SPC_0138), UniProt C0Q5I7, EC 6.3.2.8
  UDP-N-acetyl-alpha-D-muramate + L-alanine + ATP = UDP-N-acetyl-alpha-D-muramoyl-L-alanine + ADP + phosphate + H(+) [RHEA:23372]
  Location: Cytoplasm
  Evidence for the pathway: by sequence model

Pathway: peptidoglycan biosynthesis (cell wall biogenesis) in Salmonella paratyphi C (strain RKS4594).
